Hydrogen Peroxide (part 4 of 7)
Mus musculus, Comparative Toxicogenomics Database, MeSH D006861

- PI103 inhibits the reaction [Hydrogen Peroxide results in decreased expression of PTEN protein] (PMID 27494022)
- PTEN gene mutant form results in increased abundance of Hydrogen Peroxide (PMID 27022031)
- Quercetin inhibits the reaction [Hydrogen Peroxide results in decreased expression of PTEN protein] (PMID 27494022)
- Hydrogen Peroxide affects the reaction [Sodium Salicylate results in decreased activity of PTGS2 protein] (PMID 12538810)
- N-(2-(4-bromocinnamylamino)ethyl)-5-isoquinolinesulfonamide inhibits the reaction [Hydrogen Peroxide results in increased expression of PTGS2 mRNA] (PMID 21220312)
- Resveratrol inhibits the reaction [Hydrogen Peroxide results in increased expression of PTGS2 protein] (PMID 10718345)
- SIRT1 mutant form inhibits the reaction [Hydrogen Peroxide results in increased expression of PTGS2 mRNA] (PMID 20335659)
- SIRT1 mutant form inhibits the reaction [Hydrogen Peroxide results in increased expression of PTGS2 protein] (PMID 20335659)
- U 0126 inhibits the reaction [Hydrogen Peroxide results in increased expression of PTGS2 mRNA] (PMID 21220312)
- PTPN6 protein inhibits the reaction [Hydrogen Peroxide results in increased phosphorylation of and results in increased activity of STAT6 protein] (PMID 18441283)
- PTPN6 protein results in decreased susceptibility to Hydrogen Peroxide (PMID 18441283)
- [Hydrogen Peroxide co-treated with N-(oxo-5,6-dihydrophenanthridin-2-yl)-N,N-dimethylacetamide hydrochloride] results in increased phosphorylation of PTRF protein (PMID 31494107)
- [Hydrogen Peroxide co-treated with N-(oxo-5,6-dihydrophenanthridin-2-yl)-N,N-dimethylacetamide hydrochloride] results in increased phosphorylation of PXN protein (PMID 31494107)
- cypermethrin promotes the reaction [[Hydrogen Peroxide co-treated with Tetradecanoylphorbol Acetate] results in increased activity of RAF1 protein] (PMID 14623285)
- dephostatin promotes the reaction [[Hydrogen Peroxide co-treated with Tetradecanoylphorbol Acetate] results in increased activity of RAF1 protein] (PMID 14623285)
- [Hydrogen Peroxide co-treated with Tetradecanoylphorbol Acetate] results in increased activity of RAF1 protein (PMID 14623285)
- Okadaic Acid inhibits the reaction [[Hydrogen Peroxide co-treated with Tetradecanoylphorbol Acetate] results in increased activity of RAF1 protein] (PMID 14623285)
- tautomycin inhibits the reaction [[Hydrogen Peroxide co-treated with Tetradecanoylphorbol Acetate] results in increased activity of RAF1 protein] (PMID 14623285)
- [Hydrogen Peroxide co-treated with N-(oxo-5,6-dihydrophenanthridin-2-yl)-N,N-dimethylacetamide hydrochloride] results in increased phosphorylation of RAI14 protein (PMID 31494107)
- N-(oxo-5,6-dihydrophenanthridin-2-yl)-N,N-dimethylacetamide hydrochloride promotes the reaction [Hydrogen Peroxide results in increased phosphorylation of RANBP3 protein] (PMID 31494107)
- [Hydrogen Peroxide co-treated with N-(oxo-5,6-dihydrophenanthridin-2-yl)-N,N-dimethylacetamide hydrochloride] results in increased phosphorylation of RBM34 protein (PMID 31494107)
- Trifluoperazine inhibits the reaction [Hydrogen Peroxide results in decreased localization of REL protein] (PMID 16249388)
- SN50 peptide inhibits the reaction [Hydrogen Peroxide affects the localization of RELA protein] (PMID 26447207)
- necrostatin-1 inhibits the reaction [Hydrogen Peroxide results in increased expression of RIPK1 protein] (PMID 35112789)
- Phycocyanin inhibits the reaction [Hydrogen Peroxide results in increased expression of RIPK1 protein] (PMID 35112789)
- [Hydrogen Peroxide co-treated with N-(oxo-5,6-dihydrophenanthridin-2-yl)-N,N-dimethylacetamide hydrochloride] results in increased phosphorylation of RIPK3 protein (PMID 31494107)
- necrostatin-1 inhibits the reaction [Hydrogen Peroxide results in increased expression of RIPK3 protein] (PMID 35112789)
- Phycocyanin inhibits the reaction [Hydrogen Peroxide results in increased expression of RIPK3 protein] (PMID 35112789)
- [Hydrogen Peroxide co-treated with N-(oxo-5,6-dihydrophenanthridin-2-yl)-N,N-dimethylacetamide hydrochloride] results in increased phosphorylation of RPLP2 protein (PMID 31494107)
- [Hydrogen Peroxide co-treated with N-(oxo-5,6-dihydrophenanthridin-2-yl)-N,N-dimethylacetamide hydrochloride] results in increased phosphorylation of RPS6KA3 protein (PMID 31494107)
- [Hydrogen Peroxide co-treated with N-(oxo-5,6-dihydrophenanthridin-2-yl)-N,N-dimethylacetamide hydrochloride] results in increased phosphorylation of RTN4 protein (PMID 31494107)
- [Hydrogen Peroxide co-treated with N-(oxo-5,6-dihydrophenanthridin-2-yl)-N,N-dimethylacetamide hydrochloride] results in increased phosphorylation of SAFB protein (PMID 31494107)
- [Hydrogen Peroxide co-treated with N-(oxo-5,6-dihydrophenanthridin-2-yl)-N,N-dimethylacetamide hydrochloride] results in increased phosphorylation of SAFB2 protein (PMID 31494107)
- [Hydrogen Peroxide co-treated with Staurosporine] results in decreased expression of SDHB protein (PMID 23293585)
- Resveratrol inhibits the reaction [[Hydrogen Peroxide co-treated with Staurosporine] results in decreased expression of SDHB protein] (PMID 23293585)
- [Hydrogen Peroxide co-treated with N-(oxo-5,6-dihydrophenanthridin-2-yl)-N,N-dimethylacetamide hydrochloride] results in increased phosphorylation of SERBP1 protein (PMID 31494107)
- Telmisartan inhibits the reaction [Hydrogen Peroxide results in increased expression of SERPINE1 mRNA] (PMID 17620961)
- tempol inhibits the reaction [Hydrogen Peroxide results in increased expression of SERPINE1 mRNA] (PMID 17620961)
- [Hydrogen Peroxide co-treated with N-(oxo-5,6-dihydrophenanthridin-2-yl)-N,N-dimethylacetamide hydrochloride] results in increased phosphorylation of SF3A1 protein (PMID 31494107)
- [Hydrogen Peroxide co-treated with N-(oxo-5,6-dihydrophenanthridin-2-yl)-N,N-dimethylacetamide hydrochloride] results in increased phosphorylation of SH3GL1 protein (PMID 31494107)
- Hydrogen Peroxide affects the reaction [SHC1 protein affects the expression of SOD1 mRNA] (PMID 16972253)
- Hydrogen Peroxide affects the reaction [SHC1 protein affects the expression of SOD2 mRNA] (PMID 16972253)
- SHC1 protein promotes the reaction [Carbon Tetrachloride results in increased abundance of Hydrogen Peroxide] (PMID 32659284)
- SHC1 protein promotes the reaction [Hydrogen Peroxide results in increased expression of VIM protein] (PMID 32659284)
- SHC1 protein results in increased susceptibility to Hydrogen Peroxide (PMID 16972253)
- [Hydrogen Peroxide co-treated with Staurosporine] results in decreased expression of SIRT1 protein (PMID 23293585)
- Resveratrol inhibits the reaction [[Hydrogen Peroxide co-treated with Staurosporine] results in decreased expression of SIRT1 protein] (PMID 23293585)
- SIRT1 results in decreased susceptibility to Hydrogen Peroxide (PMID 20335659)
- SLC16A7 protein results in decreased susceptibility to Hydrogen Peroxide (PMID 16766717)
- [shogaol co-treated with Hydrogen Peroxide] results in increased expression of SLC5A7 protein (PMID 22381256)
- shogaol inhibits the reaction [Hydrogen Peroxide results in decreased expression of SLC5A7 protein] (PMID 22381256)
- staurosporine aglycone inhibits the reaction [[shogaol co-treated with Hydrogen Peroxide] results in increased expression of SLC5A7 protein] (PMID 22381256)
- N-(oxo-5,6-dihydrophenanthridin-2-yl)-N,N-dimethylacetamide hydrochloride promotes the reaction [Hydrogen Peroxide results in increased phosphorylation of SMC3 protein] (PMID 31494107)
- Acetylcysteine inhibits the reaction [Hydrogen Peroxide results in decreased activity of SOD1 protein] (PMID 35112789)
- necrostatin-1 inhibits the reaction [Hydrogen Peroxide results in decreased activity of SOD1 protein] (PMID 35112789)
- Phycocyanin inhibits the reaction [Hydrogen Peroxide results in decreased activity of SOD1 protein] (PMID 35112789)
- [Hydrogen Peroxide co-treated with Staurosporine] results in decreased expression of SOD2 protein (PMID 23293585)
- Resveratrol inhibits the reaction [[Hydrogen Peroxide co-treated with Staurosporine] results in decreased expression of SOD2 protein] (PMID 23293585)
- SOD3 protein inhibits the reaction [[Copper co-treated with Hydrogen Peroxide] results in increased degradation of Hyaluronic Acid] (PMID 18165226)
- N-(oxo-5,6-dihydrophenanthridin-2-yl)-N,N-dimethylacetamide hydrochloride inhibits the reaction [Hydrogen Peroxide results in decreased activity of SP1 protein] (PMID 17961220)
- N-(oxo-5,6-dihydrophenanthridin-2-yl)-N,N-dimethylacetamide hydrochloride promotes the reaction [Hydrogen Peroxide results in increased phosphorylation of SP1 protein] (PMID 31494107)
- [Hydrogen Peroxide co-treated with N-(oxo-5,6-dihydrophenanthridin-2-yl)-N,N-dimethylacetamide hydrochloride] results in increased phosphorylation of SPART protein (PMID 31494107)
- [Hydrogen Peroxide co-treated with N-(oxo-5,6-dihydrophenanthridin-2-yl)-N,N-dimethylacetamide hydrochloride] results in increased phosphorylation of SPINDOC protein (PMID 31494107)
- epigallocatechin gallate inhibits the reaction [Hydrogen Peroxide results in decreased expression of SQSTM1 protein] (PMID 34740634)
- [Hydrogen Peroxide co-treated with N-(oxo-5,6-dihydrophenanthridin-2-yl)-N,N-dimethylacetamide hydrochloride] results in increased phosphorylation of SQSTM1 protein (PMID 31494107)
- Buthionine Sulfoximine inhibits the reaction [Metformin inhibits the reaction [Hydrogen Peroxide results in increased cleavage of SREBF2 protein]] (PMID 29499335)
- Buthionine Sulfoximine promotes the reaction [Hydrogen Peroxide results in increased cleavage of SREBF2 protein] (PMID 29499335)
- dorsomorphin promotes the reaction [Hydrogen Peroxide results in increased cleavage of SREBF2 protein] (PMID 29499335)
- Metformin inhibits the reaction [Hydrogen Peroxide results in increased cleavage of SREBF2 protein] (PMID 29499335)
- [Hydrogen Peroxide co-treated with N-(oxo-5,6-dihydrophenanthridin-2-yl)-N,N-dimethylacetamide hydrochloride] results in increased phosphorylation of SRRM2 protein (PMID 31494107)
- N-(oxo-5,6-dihydrophenanthridin-2-yl)-N,N-dimethylacetamide hydrochloride promotes the reaction [Hydrogen Peroxide results in increased phosphorylation of SRRM2 protein] (PMID 31494107)
- Hydrogen Peroxide results in increased phosphorylation of and results in increased activity of STAT6 protein (PMID 18441283)
- N-(oxo-5,6-dihydrophenanthridin-2-yl)-N,N-dimethylacetamide hydrochloride promotes the reaction [Hydrogen Peroxide results in increased phosphorylation of SUGP1 protein] (PMID 31494107)
- [Hydrogen Peroxide co-treated with N-(oxo-5,6-dihydrophenanthridin-2-yl)-N,N-dimethylacetamide hydrochloride] results in increased phosphorylation of SYDE1 protein (PMID 31494107)
- [Hydrogen Peroxide co-treated with N-(oxo-5,6-dihydrophenanthridin-2-yl)-N,N-dimethylacetamide hydrochloride] results in increased phosphorylation of SYNE2 protein (PMID 31494107)
- [Hydrogen Peroxide co-treated with N-(oxo-5,6-dihydrophenanthridin-2-yl)-N,N-dimethylacetamide hydrochloride] results in increased phosphorylation of SYNRG protein (PMID 31494107)
- N-(oxo-5,6-dihydrophenanthridin-2-yl)-N,N-dimethylacetamide hydrochloride inhibits the reaction [Hydrogen Peroxide results in increased phosphorylation of SZRD1 protein] (PMID 31494107)
- [Hydrogen Peroxide co-treated with N-(oxo-5,6-dihydrophenanthridin-2-yl)-N,N-dimethylacetamide hydrochloride] results in increased phosphorylation of TAB2 protein (PMID 31494107)
- [Hydrogen Peroxide co-treated with N-(oxo-5,6-dihydrophenanthridin-2-yl)-N,N-dimethylacetamide hydrochloride] results in increased phosphorylation of TBC1D15 protein (PMID 31494107)
- [Hydrogen Peroxide co-treated with N-(oxo-5,6-dihydrophenanthridin-2-yl)-N,N-dimethylacetamide hydrochloride] results in increased phosphorylation of TBC1D4 protein (PMID 31494107)
- [Hydrogen Peroxide co-treated with N-(oxo-5,6-dihydrophenanthridin-2-yl)-N,N-dimethylacetamide hydrochloride] results in increased phosphorylation of TBC1D5 protein (PMID 31494107)
- [Hydrogen Peroxide co-treated with N-(oxo-5,6-dihydrophenanthridin-2-yl)-N,N-dimethylacetamide hydrochloride] results in increased phosphorylation of TBC1D8B protein (PMID 31494107)
- [Hydrogen Peroxide co-treated with N-(oxo-5,6-dihydrophenanthridin-2-yl)-N,N-dimethylacetamide hydrochloride] results in increased phosphorylation of TERB2 protein (PMID 31494107)
- N-(oxo-5,6-dihydrophenanthridin-2-yl)-N,N-dimethylacetamide hydrochloride promotes the reaction [Hydrogen Peroxide results in increased phosphorylation of THRAP3 protein] (PMID 31494107)
- Hydrogen Peroxide inhibits the reaction [N-bromotaurine inhibits the reaction [Lipopolysaccharides results in increased secretion of TNF protein]] (PMID 15723204)
- TNF results in decreased susceptibility to [ferric chloride co-treated with Hydrogen Peroxide] (PMID 19900513)
- Gliclazide inhibits the reaction [Hydrogen Peroxide results in increased expression of TNFAIP3 mRNA] (PMID 12646174)
- N-(2-(4-bromocinnamylamino)ethyl)-5-isoquinolinesulfonamide inhibits the reaction [Hydrogen Peroxide results in increased expression of TNFAIP6 mRNA] (PMID 21220312)
- U 0126 inhibits the reaction [Hydrogen Peroxide results in increased expression of TNFAIP6 mRNA] (PMID 21220312)
- PI103 inhibits the reaction [Hydrogen Peroxide results in increased expression of TNFRSF1A protein] (PMID 27494022)
- Quercetin inhibits the reaction [Hydrogen Peroxide results in increased expression of TNFRSF1A protein] (PMID 27494022)
- TNFRSF1A protein affects the susceptibility to Hydrogen Peroxide (PMID 20159942)
- chrysoeriol inhibits the reaction [Hydrogen Peroxide results in increased expression of TNFSF11 protein] (PMID 20981859)
- coenzyme Q10 affects the reaction [[Hydrogen Peroxide co-treated with TNFSF11 protein] affects the expression of TRAF2 mRNA] (PMID 33754447)
- coenzyme Q10 affects the reaction [[Hydrogen Peroxide co-treated with TNFSF11 protein] affects the expression of TRAF2 protein] (PMID 33754447)
- dehydrocostus lactone inhibits the reaction [Hydrogen Peroxide results in increased secretion of TNFSF11 protein] (PMID 19457452)
- [Hydrogen Peroxide co-treated with TNFSF11 protein] affects the expression of TRAF2 mRNA (PMID 33754447)
- [Hydrogen Peroxide co-treated with TNFSF11 protein] affects the expression of TRAF2 protein (PMID 33754447)
- myricitrin inhibits the reaction [Hydrogen Peroxide results in increased expression of TNFSF11 protein] (PMID 25130202)
- [Hydrogen Peroxide co-treated with N-(oxo-5,6-dihydrophenanthridin-2-yl)-N,N-dimethylacetamide hydrochloride] results in increased phosphorylation of TNKS1BP1 protein (PMID 31494107)
- [Hydrogen Peroxide co-treated with N-(oxo-5,6-dihydrophenanthridin-2-yl)-N,N-dimethylacetamide hydrochloride] results in increased phosphorylation of TNRC6A protein (PMID 31494107)
- [Hydrogen Peroxide co-treated with N-(oxo-5,6-dihydrophenanthridin-2-yl)-N,N-dimethylacetamide hydrochloride] results in increased phosphorylation of TP53BP1 protein (PMID 31494107)
- [Hydrogen Peroxide co-treated with N-(oxo-5,6-dihydrophenanthridin-2-yl)-N,N-dimethylacetamide hydrochloride] results in increased phosphorylation of TP53BP2 protein (PMID 31494107)
- TRAF2 protein affects the susceptibility to Hydrogen Peroxide (PMID 20159942)
- [Hydrogen Peroxide co-treated with N-(oxo-5,6-dihydrophenanthridin-2-yl)-N,N-dimethylacetamide hydrochloride] results in increased phosphorylation of TRAPPC10 protein (PMID 31494107)
- N-(oxo-5,6-dihydrophenanthridin-2-yl)-N,N-dimethylacetamide hydrochloride promotes the reaction [Hydrogen Peroxide results in increased phosphorylation of TRIM28 protein] (PMID 31494107)
- Grape Seed Proanthocyanidins inhibits the reaction [Hydrogen Peroxide results in increased expression of TRP53 protein] (PMID 25242411)
- Hydrogen Peroxide affects the reaction [Vanadates results in increased activity of TRP53 protein] (PMID 10922372)
- TRP53 protein affects the susceptibility to Hydrogen Peroxide (PMID 20477944)
- TRP53 protein results in decreased susceptibility to Hydrogen Peroxide (PMID 21552291)
- TRP73 protein affects the susceptibility to Hydrogen Peroxide (PMID 27119504)
- TRPM2 protein promotes the reaction [Hydrogen Peroxide results in increased uptake of Calcium] (PMID 20878536)
- [Hydrogen Peroxide co-treated with N-(oxo-5,6-dihydrophenanthridin-2-yl)-N,N-dimethylacetamide hydrochloride] results in increased phosphorylation of TSC22D4 protein (PMID 31494107)
- Acetylcysteine inhibits the reaction [TSHB protein results in increased abundance of Hydrogen Peroxide] (PMID 11108245)
- pyrrolidine dithiocarbamic acid inhibits the reaction [TSHB protein results in increased abundance of Hydrogen Peroxide] (PMID 11108245)
- Selenium inhibits the reaction [Hydrogen Peroxide results in decreased expression of TUBB3-PS1 protein] (PMID 17997286)
- Sodium Selenite inhibits the reaction [Hydrogen Peroxide results in decreased expression of TUBB3-PS1 mRNA] (PMID 17997286)
- [Sodium Azide co-treated with Hydrogen Peroxide] affects the expression of TXN2 mRNA (PMID 15133893)
- TXNIP results in increased susceptibility to Hydrogen Peroxide (PMID 10843682)
- [Hydrogen Peroxide co-treated with N-(oxo-5,6-dihydrophenanthridin-2-yl)-N,N-dimethylacetamide hydrochloride] results in increased phosphorylation of UBE2O protein (PMID 31494107)
- N-(oxo-5,6-dihydrophenanthridin-2-yl)-N,N-dimethylacetamide hydrochloride promotes the reaction [Hydrogen Peroxide results in increased phosphorylation of UBQLN4 protein] (PMID 31494107)
- [Hydrogen Peroxide co-treated with N-(oxo-5,6-dihydrophenanthridin-2-yl)-N,N-dimethylacetamide hydrochloride] results in increased phosphorylation of UBR4 protein (PMID 31494107)
- N-(oxo-5,6-dihydrophenanthridin-2-yl)-N,N-dimethylacetamide hydrochloride promotes the reaction [Hydrogen Peroxide results in increased phosphorylation of UBXN7 protein] (PMID 31494107)
- Polyphenols inhibits the reaction [Hydrogen Peroxide results in decreased expression of UQCRC2 protein] (PMID 30316844)
- Sodium Selenite promotes the reaction [Hydrogen Peroxide results in increased expression of VEGFA mRNA] (PMID 17997286)
- 2-(5-benzo(1,3)dioxol-5-yl-2-tert-butyl-3H-imidazol-4-yl)-6-methylpyridine hydrochloride inhibits the reaction [Hydrogen Peroxide results in increased expression of VIM protein] (PMID 32659284)
- 6,7-dimethyl-2-(2E)-3-(1-methyl-2-phenyl-1H-pyrrolo(2,3-b)pyridin-3-yl-prop-2-enoyl)-1,2,3,4-tetrahydroisoquinoline hydrochloride inhibits the reaction [Hydrogen Peroxide results in increased expression of VIM protein] (PMID 32659284)
- Acetylcysteine inhibits the reaction [Hydrogen Peroxide results in increased expression of VIM protein] (PMID 32659284)
- N-(oxo-5,6-dihydrophenanthridin-2-yl)-N,N-dimethylacetamide hydrochloride inhibits the reaction [Hydrogen Peroxide results in increased phosphorylation of WDR13 protein] (PMID 31494107)
- [Hydrogen Peroxide co-treated with N-(oxo-5,6-dihydrophenanthridin-2-yl)-N,N-dimethylacetamide hydrochloride] results in increased phosphorylation of WDTC1 protein (PMID 31494107)
- [Hydrogen Peroxide co-treated with N-(oxo-5,6-dihydrophenanthridin-2-yl)-N,N-dimethylacetamide hydrochloride] results in increased phosphorylation of YY1 protein (PMID 31494107)
- [Hydrogen Peroxide co-treated with N-(oxo-5,6-dihydrophenanthridin-2-yl)-N,N-dimethylacetamide hydrochloride] results in increased phosphorylation of ZBED6 protein (PMID 31494107)
- N-(oxo-5,6-dihydrophenanthridin-2-yl)-N,N-dimethylacetamide hydrochloride promotes the reaction [Hydrogen Peroxide results in increased phosphorylation of ZC3H11A protein] (PMID 31494107)
- [Hydrogen Peroxide co-treated with N-(oxo-5,6-dihydrophenanthridin-2-yl)-N,N-dimethylacetamide hydrochloride] results in increased phosphorylation of ZC3H13 protein (PMID 31494107)
- [Hydrogen Peroxide co-treated with N-(oxo-5,6-dihydrophenanthridin-2-yl)-N,N-dimethylacetamide hydrochloride] results in increased phosphorylation of ZCCHC8 protein (PMID 31494107)
- [Hydrogen Peroxide co-treated with N-(oxo-5,6-dihydrophenanthridin-2-yl)-N,N-dimethylacetamide hydrochloride] results in increased phosphorylation of ZFP36L2 protein (PMID 31494107)
- [Hydrogen Peroxide co-treated with N-(oxo-5,6-dihydrophenanthridin-2-yl)-N,N-dimethylacetamide hydrochloride] results in increased phosphorylation of ZFR protein (PMID 31494107)
- [Hydrogen Peroxide co-treated with N-(oxo-5,6-dihydrophenanthridin-2-yl)-N,N-dimethylacetamide hydrochloride] results in increased phosphorylation of ZNRD2 protein (PMID 31494107)

Effects on cell and tissue processes:
- BACH1 protein affects the reaction [Hydrogen Peroxide results in decreased alkaline phosphatase activity], in Bone and Bones, Cell Line (PMID 31194955)
- BACH1 protein promotes the reaction [Hydrogen Peroxide results in decreased alkaline phosphatase activity], in Bone and Bones, Cell Line (PMID 31194955)
- Hydrogen Peroxide results in decreased alkaline phosphatase activity, in Bone and Bones, Cell Line (PMID 31194955)
- NFE2L2 protein affects the reaction [BACH1 protein affects the reaction [Hydrogen Peroxide results in decreased alkaline phosphatase activity]], in Bone and Bones, Cell Line (PMID 31194955)
- [Glucose co-treated with Hydrogen Peroxide] results in decreased aminopeptidase activity, in Insulin-Secreting Cells, Cell Line, Tumor (PMID 34225579)
- Hydrogen Peroxide results in decreased AMP-activated protein kinase activity, in Aorta, Myocytes, Smooth Muscle, Cell Line (PMID 29499335)
- Hydrogen Peroxide results in increased apoptotic nuclear changes, in Stromal Cells, Cell Line, Tumor (PMID 31369745)
- 3-methyladenine inhibits the reaction [procyanidin B2 inhibits the reaction [Hydrogen Peroxide results in increased apoptotic process]], in Ovarian Follicle, Granulosa Cells, Cells, Cultured (PMID 27057282)
- Acetylcysteine inhibits the reaction [Hydrogen Peroxide results in increased apoptotic process], in Tumor Cells, Cultured (PMID 15135655)
- BACH1 protein affects the reaction [Hydrogen Peroxide results in increased apoptotic process], in Bone and Bones, Cell Line (PMID 31194955)
- baicalin inhibits the reaction [Hydrogen Peroxide results in increased apoptotic process], in Liver, Cell Line (PMID 29031535)
- Cystamine inhibits the reaction [Hydrogen Peroxide results in increased apoptotic process], in Tumor Cells, Cultured (PMID 15135655)
- Dinoprostone inhibits the reaction [SIRT1 mutant form promotes the reaction [Hydrogen Peroxide results in increased apoptotic process]], in Kidney Medulla, Cells (PMID 20335659)
- FOXO1 protein affects the reaction [procyanidin B2 inhibits the reaction [Hydrogen Peroxide results in increased apoptotic process]], in Ovarian Follicle, Granulosa Cells, Cells, Cultured (PMID 27057282)
- Gliclazide inhibits the reaction [Hydrogen Peroxide results in increased apoptotic process], in Cell Line, Insulin-Secreting Cells (PMID 12646174)
- Glutathione inhibits the reaction [Hydrogen Peroxide results in increased apoptotic process], in Tumor Cells, Cultured (PMID 15135655)
- GPI 1046 inhibits the reaction [Hydrogen Peroxide results in increased apoptotic process], in Neurons, Cell Line, Tumor (PMID 11132921)
- GSTA4 protein inhibits the reaction [Hydrogen Peroxide results in increased apoptotic process], in Islets of Langerhans, Endothelial Cells, Cell Line (PMID 15064094)
- Hydrogen Peroxide promotes the reaction [4-(5-(4-chlorophenyl)-3-(trifluoromethyl)-1H-pyrazol-1-yl)benzenesulfonamide results in increased apoptotic process], in Kidney Medulla, Cells (PMID 20335659)
- Hydrogen Peroxide results in increased apoptotic process, in Tumor Cells, Cultured (PMID 15135655)
- Hydrogen Peroxide results in increased apoptotic process, in Cell Line, Insulin-Secreting Cells (PMID 12646174)
- Hydrogen Peroxide results in increased apoptotic process, in Islets of Langerhans, Endothelial Cells, Cell Line (PMID 15064094)
- Hydrogen Peroxide results in increased apoptotic process, in Neurons, Cell Line, Tumor (PMID 11132921, 12642403)
- Hydrogen Peroxide results in increased apoptotic process, in NIH 3T3 Cells (PMID 10843682, 12642403)
- Hydrogen Peroxide results in increased apoptotic process, in Kidney Medulla, Cells (PMID 20335659)
- Hydrogen Peroxide results in increased apoptotic process, in Testis, Spermatogonia (PMID 24239781)
- Hydrogen Peroxide results in increased apoptotic process, in Testis, Spermatocytes (PMID 24239781)
- Hydrogen Peroxide results in increased apoptotic process, in Myoblasts, Cell Line (PMID 24040102)
- Hydrogen Peroxide results in increased apoptotic process, in Pulmonary Alveoli, Epithelial Cells, Cell Line (PMID 11306433, 22138401)
- Hydrogen Peroxide results in increased apoptotic process, in Ovarian Follicle, Granulosa Cells, Cells, Cultured (PMID 27057282)
- Hydrogen Peroxide results in increased apoptotic process, in Liver, Cell Line (PMID 29031535)
- Hydrogen Peroxide results in increased apoptotic process, in Bone and Bones, Cell Line (PMID 31194955)
- Hydrogen Peroxide results in increased apoptotic process, in Hippocampus, Cell Line, Transformed (PMID 26447207)
- Hydrogen Peroxide results in increased apoptotic process, in Organ of Corti, Cell Line, Transformed (PMID 34228970)
- NAD inhibits the reaction [Hydrogen Peroxide results in increased apoptotic process], in Myoblasts, Cell Line (PMID 24040102)
- naringin inhibits the reaction [Hydrogen Peroxide results in increased apoptotic process], in Tumor Cells, Cultured (PMID 15135655)
- NFE2L2 protein affects the reaction [BACH1 protein affects the reaction [Hydrogen Peroxide results in increased apoptotic process]], in Bone and Bones, Cell Line (PMID 31194955)
- Niacinamide promotes the reaction [Hydrogen Peroxide results in increased apoptotic process], in Myoblasts, Cell Line (PMID 24040102)
- procyanidin B2 inhibits the reaction [Hydrogen Peroxide results in increased apoptotic process], in Ovarian Follicle, Granulosa Cells, Cells, Cultured (PMID 27057282)
- Quercetin inhibits the reaction [Hydrogen Peroxide results in increased apoptotic process], in Pulmonary Alveoli, Epithelial Cells, Cell Line (PMID 22138401)
- Resveratrol inhibits the reaction [Hydrogen Peroxide results in increased apoptotic process], in Myoblasts, Cell Line (PMID 24040102)
- SIRT1 mutant form promotes the reaction [Hydrogen Peroxide results in increased apoptotic process], in Kidney Medulla, Cells (PMID 20335659)
- Tacrolimus inhibits the reaction [Hydrogen Peroxide results in increased apoptotic process], in Neurons, Cell Line, Tumor (PMID 11132921, 12642403)
- TXNIP promotes the reaction [Hydrogen Peroxide results in increased apoptotic process], in NIH 3T3 Cells (PMID 10843682)
- ursodoxicoltaurine inhibits the reaction [Hydrogen Peroxide results in increased apoptotic process], in Liver, Cell Line (PMID 29031535)
- V 10367 inhibits the reaction [Hydrogen Peroxide results in increased apoptotic process], in Neurons, Cell Line, Tumor (PMID 12642403)
- 9-(2-hydroxy-3-nonyl)adenine promotes the reaction [Hydrogen Peroxide results in increased autophagosome], in Coronary Vessels, Muscle Cells (PMID 24912985)
- Hydrogen Peroxide results in increased autophagosome, in Coronary Vessels, Muscle Cells (PMID 24912985)
- DCTN2 protein inhibits the reaction [Hydrogen Peroxide results in increased autophagosome maturation], in Coronary Vessels, Muscle Cells (PMID 24912985)
- Hydrogen Peroxide results in increased autophagosome maturation, in Coronary Vessels, Muscle Cells (PMID 24912985)
- leupeptin promotes the reaction [Hydrogen Peroxide results in increased autophagosome maturation], in Coronary Vessels, Muscle Cells (PMID 24912985)
- spautin-1 inhibits the reaction [Hydrogen Peroxide results in increased autophagosome maturation], in Coronary Vessels, Muscle Cells (PMID 24912985)
- BACH1 protein affects the reaction [Hydrogen Peroxide results in decreased bone mineralization], in Bone and Bones, Cell Line (PMID 31194955)
- Hydrogen Peroxide results in decreased bone mineralization, in Bone and Bones, Cell Line (PMID 31194955)
- NFE2L2 protein affects the reaction [BACH1 protein affects the reaction [Hydrogen Peroxide results in decreased bone mineralization]], in Bone and Bones, Cell Line (PMID 31194955)
- [Mimosine results in decreased cell cycle] which results in increased abundance of Hydrogen Peroxide, in Fibroblasts, Cells, Cultured (PMID 15550384)
- Acetylcysteine inhibits the reaction [FKBP4 protein affects the reaction [Hydrogen Peroxide results in increased cell death]], in Embryo, Mammalian, Fibroblasts (PMID 20713718)
- ESR2 gene mutant form inhibits the reaction [polydatin inhibits the reaction [Hydrogen Peroxide results in increased cell death]], in Myoblasts, Cell Line (PMID 24361291)
- ESR2 gene mutant form inhibits the reaction [pterostilbene inhibits the reaction [Hydrogen Peroxide results in increased cell death]], in Myoblasts, Cell Line (PMID 24361291)
- ESR2 gene mutant form inhibits the reaction [Resveratrol inhibits the reaction [Hydrogen Peroxide results in increased cell death]], in Myoblasts, Cell Line (PMID 24361291)
- FKBP4 protein affects the reaction [Hydrogen Peroxide results in increased cell death], in Embryo, Mammalian, Fibroblasts (PMID 20713718)
- Fulvestrant inhibits the reaction [polydatin inhibits the reaction [Hydrogen Peroxide results in increased cell death]], in Myoblasts, Cell Line (PMID 24361291)
- Fulvestrant inhibits the reaction [pterostilbene inhibits the reaction [Hydrogen Peroxide results in increased cell death]], in Myoblasts, Cell Line (PMID 24361291)
